A KEGG ortholog group

Reactions catalysed:
- 9alpha-Copalyl diphosphate <=> 9beta-Pimara-7,15-diene + Diphosphate (R09117)

Pathways:
- Diterpenoid biosynthesis (map00904)
- Biosynthesis of secondary metabolites (map01110)

Functional classification:
- Enzymes > 4. Lyases > 4.2  Carbon-oxygen lyases > 4.2.3  Acting on phosphates > 4.2.3.35  this ortholog

Name of this ortholog: syn-pimara-7,15-diene synthase
KEGG ortholog K14046
Symbol: KSL4, DTS2
EC: 4.2.3.35

Genes in model organisms:
- Oryza sativa japonica (Japanese rice): DTS2

Cross-references:
- GO: 0034279

References:
- Wilderman PR et al. Identification of syn-pimara-7,15-diene synthase reveals functional clustering of terpene synthases involved in rice phytoalexin/allelochemical biosynthesis. Plant Physiol 135:2098-105 (2004) doi:10.1104/pp.104.045971
